A human disease entry

## Genes
* (SCDO1) DLL3 (delta like canonical Notch ligand 3)
* (SCDO2) MESP2 (mesoderm posterior bHLH transcription factor 2)
* (SCDO3) LFNG (LFNG O-fucosylpeptide 3-beta-N-acetylglucosaminyltransferase)
* (SCDO4) HES7 (hes family bHLH transcription factor 7)
* (SCDO5) TBX6 (T-box transcription factor 6)
* (SCDO6) RIPPLY2 (ripply transcriptional repressor 2)
* (SCDO7) DMRT2 (doublesex and mab-3 related transcription factor 2)

## Pathways
* Notch signaling pathway (hsa04330)

## Networks
* NOTCH signaling (nt06511)

Name of this disease: Spondylocostal dysostosis
KEGG disease H00517
Category: Congenital malformation

Spondylocostal dysostosis (SCDO) is a group of disorders characterized by vertebral defects along the entire spinal column with rib fusions and deletions. SCD arises from disturbed somite segmentation during embryonic development due to mutations in Notch pathway genes.

## Classification
* Human diseases in ICD-11 classification > 20 Developmental anomalies > Multiple developmental anomalies or syndromes > LD24  Syndromes with skeletal anomalies as a major feature
* Pathway-based classification of diseases > Signal transduction > nt06511  NOTCH signaling

## Cross-references
* ICD-11: LD24.H
* MeSH: C537565 C535781
* OMIM: 277300 608681 609813 613686 122600 616566 621523

## References
* Zanotti S and Canalis E. Notch and the skeleton. Mol Cell Biol 30:886-96 (2010) doi:10.1128/MCB.01285-09
* Shifley ET and Cole SE. The vertebrate segmentation clock and its role in skeletal birth defects. Birth Defects Res C Embryo Today 81:121-33 (2007) doi:10.1002/bdrc.20090
* Bulman MP et al. Mutations in the human delta homologue, DLL3, cause axial skeletal defects in spondylocostal dysostosis. Nat Genet 24:438-41 (2000) PMID:10742114 [SCDO1]
* Cornier AS et al. Mutations in the MESP2 gene cause spondylothoracic dysostosis/Jarcho-Levin syndrome. Am J Hum Genet 82:1334-41 (2008) PMID:18485326 [SCDO2]
* Sparrow DB et al. Mutation of the LUNATIC FRINGE gene in humans causes spondylocostal dysostosis with a severe vertebral phenotype. Am J Hum Genet 78:28-37 (2006) PMID:16385447 [SCDO3]
* Sparrow DB et al. Two novel missense mutations in HAIRY-AND-ENHANCER-OF-SPLIT-7 in a family with spondylocostal dysostosis. Eur J Hum Genet 18:674-9 (2010) PMID:20087400 [SCDO4]
* Sparrow DB et al. Autosomal dominant spondylocostal dysostosis is caused by mutation in TBX6. Hum Mol Genet 22:1625-31 (2013) PMID:23335591 [SCDO5]
* McInerney-Leo AM et al. Compound heterozygous mutations in RIPPLY2 associated with vertebral segmentation defects. Hum Mol Genet 24:1234-42 (2015) PMID:25343988 [SCDO6]
* Bouman A et al. Homozygous DMRT2 variant associates with severe rib malformations in a newborn. Am J Med Genet A 176:1216-1221 (2018) PMID:29681102 [SCDO7]
